GRPEL1 (Homo sapiens): relations recorded in Comparative Toxicogenomics Database
Pathway Commons computed the links between genes from records about chemicals. Many just mean that two genes share a chemical or a treatment in the cited papers.

GRPEL1 has its expression controlled by FGF2 [PMID 37664457]; PPARA [PMID 19710929].
GRPEL1 has its state changed by OGA.
GRPEL1 is affected by (S)-colchicine [PMID 24211769]; 17beta-estradiol [PMID 31614463]; 2,3,7,8-tetrachlorodibenzodioxine [PMID 19684285, 21215274]; Arsenic [PMID 18414638, 19818359]; Bisphenol B [PMID 34186270]; Delta(9)-tetrahydrocannabinol [PMID 29691375]; Lactic Acid [PMID 30851411]; Zinc deficiency [PMID 18593933]; adenine [PMID 24211769]; atrazine [PMID 22378314]; benzo[a]pyrene [PMID 27901495]; bisphenol A [PMID 37567409]; butan-1-ol [PMID 29432896]; cadmium atom [PMID 35301059]; cisplatin [PMID 18172885, 19561079, 24211769]; cobalt dichloride [PMID 16622835]; copper(II) sulfate [PMID 19549813]; coumestrol [PMID 19167446]; dicrotophos [PMID 28302478]; doxorubicin [PMID 29803840]; enzyme inhibitor [PMID 23301498]; ethyl methanesulfonate [PMID 23649840, 24211769]; etoposide [PMID 24211769]; formaldehyde [PMID 23649840]; hydroxyurea [PMID 24211769].
GRPEL1 is affected by isobutanol [PMID 29432896]; isotretinoin [PMID 20436886]; ivermectin [PMID 32959892]; methyl methanesulfonate [PMID 23649840, 24211769]; mitomycin C [PMID 24211769]; ozone [PMID 35430440]; paracetamol [PMID 25704631]; perfluorooctanoic acid [PMID 26879310]; pirinixic acid [PMID 19710929]; progesterone [PMID 18037150]; quercetin [PMID 15221776]; tert-butyl hydroperoxide [PMID 15336504]; thapsigargin [PMID 22378314]; tunicamycin [PMID 22378314]; valproic acid [PMID 23179753, 29154799].